Organisms with evidence: Anaerotignum propionicum, Arabidopsis thaliana, Escherichia coli str. K-12 substr. MG1655, Homo sapiens, Pyrococcus furiosus, Panicum miliaceum, Chlamydomonas reinhardtii, Leuconostoc mesenteroides subsp. cremoris, Lactiplantibacillus plantarum, Enterococcus faecium, Megasphaera elsdenii
Source: MetaCyc
The source copy stores no step order; order and directions below are inferred from shared metabolites.

Reactions in order:
1. (R)-lactoyl-CoA => H2O + acryloyl-CoA (EC 4.2.1.54)
   enzyme: lactoyl-CoA dehydratase [Clostridium propionicum], encoded by lcdA (G3KIM4) + lcdB (G3KIM3); cofactors: an iron-sulfur cluster, FMN, riboflavin, Mg2+; activated by ATP; inhibited by arsenate, azide, 2,4-dinitrophenol, hydroxylamine
   follows step 5
2. acryloyl-CoA + NADH + H+ => propanoyl-CoA + NAD+ (EC 1.3.1.95)
   enzyme: acryloyl-CoA reductase [Clostridium propionicum], encoded by acrB (G3KIM7) + acrA (G3KIM6) + acrC (G3KIM8); cofactors: FMN, FAD
3. L-alanine + 2-oxoglutarate <=> pyruvate + L-glutamate (EC 2.6.1.2)
   enzyme: alanine:2-oxoglutarate aminotransferase [Arabidopsis thaliana], encoded by AOAT1 (At1g23310), AOAT2 (At1g70580)
   enzyme: alanine transaminase, gene not recorded
   enzyme: glutamate—pyruvate aminotransferase [Escherichia coli], encoded by alaA (b2290), alaC (b2379); located in cytosol
   enzyme: alanine aminotransferase [Homo sapiens], encoded by GPT (P24298); cofactors: pyridoxal 5'-phosphate; located in cytosol
   enzyme: L-alanine:2-oxoglutarate aminotransferase [Arabidopsis thaliana], encoded by TAA1 (At1g70560); located in cytoplasm
   enzyme: glutamate—pyruvate aminotransferase, gene not recorded (protein glutamate—pyruvate aminotransferase AlaB)
   enzyme: alanine aminotransferase [Pyrococcus furiosus], encoded by aat (Q9P9M8)
   enzyme: alanine transaminase [Panicum miliaceum], encoded by AlaAT-2 (P34106)
   enzyme: alanine aminotransferase [Homo sapiens], encoded by GPT2 (Q8TD30); located in cytosol
   enzyme: alanine aminotransferase [Escherichia coli], encoded by alaB
4. pyruvate + NADH + H+ <=> (R)-lactate + NAD+ (EC 1.1.1.28)
   enzyme: D-lactate dehydrogenase [Chlamydomonas reinhardtii], encoded by LDH1 (B0LUZ5)
   enzyme: D-lactate dehydrogenase, gene not recorded (protein D-lactate dehydrogenase subunit); inhibited by arsenate, Mg2+, hydroxylamine, ATP, 2,4-dinitrophenol, EDTA, azide
   enzyme: D-lactate dehydrogenase [Leuconostoc mesenteroides], encoded by D-ldh (P51011)
   enzyme: D-lactate dehydrogenase [Lactobacillus plantarum], encoded by ldhD (lp_2057); cofactors: NAD+
   enzyme: D-lactate dehydrogenase [Escherichia coli], encoded by ldhA (b1380); activated by 2-oxobutanoate, pyruvate (allosteric); inhibited by ATP, oxamate (mixed); located in cytosol
   enzyme: D-lactate dehydrogenase [Enterococcus faecium], encoded by vanH (Q7B609)
5. propanoyl-CoA + (R)-lactate <=> propanoate + (R)-lactoyl-CoA (EC 2.8.3.1)
   enzyme: lactate CoA-transferase [Clostridium propionicum], encoded by pct (Q9L3F7)
   enzyme: (R)-lactate-CoA transferase [Megasphaera elsdenii], encoded by pct (G0VND6)
   follows step 2
6. acetate + propanoyl-CoA <=> acetyl-CoA + propanoate (EC 2.8.3.1)
   enzyme: propionate CoA-transferase [Clostridium propionicum], encoded by pct (Q9L3F7)
   enzyme: propanoate-CoA transferase [Megasphaera elsdenii], encoded by pct (G0VND6)
   follows step 2

Genes (21): lcdA, lcdB, acrB, acrA, acrC, AOAT1, alaA, GPT, TAA1, aat, AlaAT-2, alaC, GPT2, AOAT2, alaB, LDH1, D-ldh, ldhD, ldhA, vanH, pct

The pathway described above is: L-alanine degradation VI (reductive Stickland reaction)

Identifier: PWY-8188
Synonyms: L-alanine fermentation
Pathway class: L-alanine Degradation; Fermentation to Propanoate; Stickland Fermentation (Reductive Branch)
Sub-pathways: pyruvate fermentation to propanoate II (acrylate pathway)
Expected taxonomic range: Bacillota
Key reactions: D-Lactoyl-CoA dehydratase; D-Lactoyl-CoA dehydratase
